EXOSC6: pathway-derived functional interactions
Reactome functional interaction network. Organism: Homo sapiens.

- EXOSC6 acts on [catalysis] BMS1, DCAF13, DDX47, DDX49, DDX52, DHX37, EMG1, FBL, FCF1, HEATR1, IMP3, IMP4, KRR1, MPHOSPH10, NOC4L, NOL11, NOL6, NOP14, NOP56, NOP58, PDCD11, PWP2, RCL1, RPS14, RPS2, RPS6, RPS7, RPS9, RRP36, RRP7A, RRP9, SNU13, TBL3, UTP11, UTP14A, UTP15, UTP18, UTP20, UTP25, UTP3, UTP4, UTP6, WDR3, WDR36, WDR43, WDR46, WDR75.
- EXOSC6 inhibits (-) and is acted on by [activation, inhibition] ATF4.
- EXOSC6 is acted on by [activation, same complex, shared input] MTREX.
- EXOSC6 is acted on by [activation, same complex] EXOSC10, EXOSC5.
- EXOSC6 is functionally linked, without direction, to [same complex, shared input] DCP1A, DCP2, KHSRP, NCBP1, NCBP2, PABPN1, PAPOLG, PARN, RBM26, RBM27, RBM7, SRRT, TNPO1, XRN1, YTHDC1, YTHDC2, ZC3H18, ZC3H3, ZC3H4, ZCCHC8, ZFC3H1, ZFP36, ZFP36L1.
- EXOSC6 is functionally linked, without direction, to [same complex] C1D, DIS3, EXOSC1, EXOSC2, EXOSC3, EXOSC4, EXOSC7, EXOSC8, EXOSC9, HBS1L, MPHOSPH6, SKIC2, SKIC3, SKIC8, TENT4A, TENT4B, ZCCHC7.